Organism: Homo sapiens
Source: Matrisome, functional category of intercellular communication
Parent category: secreted receptor

Members (14):
, LGALS1, LGALS12, LGALS13, LGALS14, LGALS16, LGALS2, LGALS3, LGALS4, LGALS7B, LGALS8, LGALS9, LGALS9B, LGALS9C

Category: galectin